pyrrocidines biosynthetic gene cluster (FunBGCs FBGC00175)

Organism: Acremonium zeae NRRL13540
Core enzymes: PKS-NRPS

Genes, in cluster order
- pydG (QXF14596.1; 426 aa, -): alpha/beta hydrolase PydG
- pydF (QXF14597.1; 496 aa, +): transcriptional factor PydF
- pydZ (QXF14599.1; 124 aa, -): hypothetical protein PydZ
- pydX (QXF14598.1; 162 aa, +): hypothetical protein PydX
- pydA (QXF14600.1; 4020 aa, -): polyketide synthase-nonribosomal peptide synthetase PydA
- pydB (QXF14601.1; 432 aa, -): Diels-Alderase PydB
- pydC (QXF14602.1; 367 aa, +): trans-acting enoylreductase PydC
- pydD (QXF14603.1; 572 aa, -): major facilitator superfamily transporter PydD
- pydE (QXF14604.1; 365 aa, +): medium-chain dehydrogenase/reductase PydE
- pydY (QXF14605.1; 185 aa, +): hypothetical protein PydY

References: PMID 33834778, doi:10.1021/jacs.1c00098